Relations of Homo sapiens RUNX1 in PhosphoSitePlus, through Pathway Commons

RUNX1 has its phosphorylation controlled by CDK1 [PMID 8668214, 15475366, 16046550, 17015473, 17023045, 18003885 and 14 more]; CDK2 [PMID 8668214, 15475366, 16046550, 17015473, 17023045, 18003885 and 14 more]; CDK6 [PMID 8668214, 15475366, 16046550, 17015473, 17023045, 18003885 and 14 more]; HIPK2 [PMID 8668214, 15475366, 16046550, 16917507, 17015473, 17023045 and 13 more]; MAPK1 [PMID 8668214, 15475366, 16046550, 17015473, 17023045, 18003885 and 14 more]; MAPK3 [PMID 8668214, 15475366, 16046550, 17015473, 17023045, 18003885 and 14 more]; PAK4 [PMID 27251275, 32549768].